Organism: Homo sapiens

Regulation collected from pathway and interaction resources:
- [this gene product] ([this gene product]) activates [this gene product] [BioGRID, HINT, HPRD, HPRD-phos, Kinexus, PhosphoSite, SIGNOR, SPIKE, dbPTM, iPTMnet, phosphoELM; PMID 12654250, 12654251, 15710326, 16397227, 16640460, 16740718, 16873026, 17164530, 17376680, 17452790, 19906645, 21338916, 21481795, 22493660, 25686603, 25779001, 26895387, 29474075, 30659095, 30689376, 34008286, 34774565, 35438229, 36774655, 37590418, 8242749, 9698566, 12522270, 16497976, 17192257, 18691976, 8438166, 10964922, 11781820, 11847100, 16464493, 1956339, 16858728, 18775435, 8441409, 12748290, 20841568, 19369195]
- CRK (Adapter molecule crk) activates [this gene product] [Adhesome, BioGRID, Cui2007, DOMINO, HINT, HPRD, IntAct, KEGG, Lit-BM-17, SPIKE, Wang; PMID 10592173, 11080615, 12384576, 17474147, 17515907, 18768933, 18835194, 19380743, 20697350, 24412932, 7926767, 9747873, 11380621, 11956190, 12097319, 12198159, 15696159, 18619508, 33961781, 8194526, 8875975, 8978305, 9480911, 9642287, 16713569, 20841568]
- ATM (Serine-protein kinase ATM) activates [this gene product] [ACSN, BEL-Large-Corpus, Cui2007, DIP, HINT, HPRD, HPRD-phos, IntAct, Kinexus, Lit-BM-17, NetworKIN, PhosphoPoint, PhosphoSite, REACH, SIGNOR, SPIKE, SignaLink3, Sparser, Wang, iPTMnet, phosphoELM; PMID 11804596, 11877377, 12607003, 15459660, 15964794, 16163361, 17303408, 19788416, 23847781, 9168117, 11375976, 17409407, 9168116, 17570479, 10212258, 20798688, 22084676, 22334513, 9561848, 15686624, 17145710, 18988627, 21071413, 23331499]
- SRC (Proto-oncogene tyrosine-protein kinase Src) activates [this gene product] [Adhesome, DOMINO, HINT, HPRD, HPRD-phos, KEGG, KEGG-MEDICUS, Lit-BM-17, NCI-PID, NetworKIN, PhosphoPoint, PhosphoSite, REACH, SIGNOR, SPIKE, Sparser, Wang, dbPTM, iPTMnet, phosphoELM; PMID 10500097, 10964922, 11494128, 11781820, 12522270, 17318191, 17474147, 16497976, 18691976, 19901323, 11847100, 16464493, 17570479, 12445832, 16076903, 16787943, 12748290, 20841568, 19369195]
- CRKL (Crk-like protein) activates [this gene product] [Adhesome, BioGRID, HINT, HPRD, IntAct, Lit-BM-17, SPIKE, Wang; PMID 10592173, 14604282, 16443220, 16955467, 18768933, 18835194, 19823681, 24412932, 7493940, 7926767, 8978305, 9820532, 9710592, 22286129, 33961781, 8524328, 20841568, 8083188]
- CBL (E3 ubiquitin-protein ligase CBL) activates or inhibits [this gene product] [Adhesome, DOMINO, HINT, HPRD, Lit-BM-17, SIGNOR, SPIKE, SignaLink3, Wang; PMID 10391678, 10829062, 11494134, 12475393, 14604282, 15556646, 16955467, 19380743, 19823681, 7925293, 14725908, 20675402, 8626543, 9174058, 9195915, 16713569, 23331499]
- GRB2 (Growth factor receptor-bound protein 2) activates [this gene product] [Adhesome, BioGRID, CA1, Cui2007, DOMINO, HINT, HPRD, InnateDB, Lit-BM-17, SIGNOR, SPIKE; PMID 10592173, 16955467, 17474147, 19380743, 19823681, 7926767, 8112292, 8596638, 8647802, 9407116, 14725908, 8194526, 9516488, 23950177, 8402896, 16713569]
- ABI1 (Abl interactor 1) activates [this gene product] [Adhesome, HINT, HPRD, IntAct, Lit-BM-17, REACH, SIGNOR, SPIKE, SignaLink3; PMID 11163214, 11418237, 12591740, 12672821, 17101133, 18328268, 20598684, 21320496, 7590237, 9010225, 9593709, 8943360, 23740246, 17145710, 23331499]
- HCK (Tyrosine-protein kinase HCK) activates [this gene product] [DOMINO, HPRD, Kinexus, NCI-PID, PhosphoSite, SPIKE, Sparser, Wang, iPTMnet, phosphoELM; PMID 10849448, 9407116, 12522270, 16912036, 24708674, 26473374, 28087699, 11847100, 16076903, 16787943, 18775435, 20841568]
- NCK1 (SH2/SH3 adapter protein NCK1) activates or inhibits [this gene product] [CA1, Cui2007, DOMINO, HINT, HPRD, Lit-BM-17, SIGNOR, SPIKE, Wang; PMID 10488144, 17474147, 7926767, 11494134, 12379115, 10372803, 10967110, 20841568]
- FYN (Tyrosine-protein kinase Fyn) activates [this gene product] [Adhesome, DOMINO, HPRD, Kinexus, NCI-PID, NetworKIN, PhosphoSite, SPIKE, Wang, iPTMnet, phosphoELM; PMID 17474147, 12522270, 16912036, 17570479, 11847100, 16076903, 16787943]
- SORBS2 (Sorbin and SH3 domain-containing protein 2) activates [this gene product] [Adhesome, HPRD, SignaLink3; PMID 12475393, 18559503, 18768933, 9211900, 18988627, 21071413, 23331499]
- BCR (Breakpoint cluster region protein) activates [this gene product] [BioGRID, HINT, HPRD, PhosphoPoint, SignaLink3, Wang; PMID 12543778, 1712671, 21653319, 8112292, 11780146, 23331499]
- CDK1 (Cyclin-dependent kinase 1) activates [this gene product] [HPRD, HPRD-phos, PhosphoPoint, PhosphoSite, Wang, iPTMnet, phosphoELM; PMID 18452278, 18669648, 18691976, 19651622, 2183353, 17081983]
- PTPN6 (Tyrosine-protein phosphatase non-receptor type 6) activates [this gene product] [Adhesome, HPRD, SIGNOR; PMID 8692915, 10488096, 10574931, 12468540, 7512963, 8114715]
- RB1 (Retinoblastoma-associated protein) activates or inhibits [this gene product] [BioGRID, Cui2007, HINT, HPRD, KEGG, SIGNOR, SignaLink3, Wang; PMID 9071815, 7828850, 8242749, 8626527, 16158058, 23331499]
- RIN1 (Ras and Rab interactor 1) activates [this gene product] [HINT, HPRD, IntAct, KEGG, SPIKE; PMID 15886098, 33961781, 37219487, 9144171, 20841568, 17145710]
- LYN (Tyrosine-protein kinase Lyn) activates [this gene product] [HPRD, NCI-PID, PhosphoSite, Wang, iPTMnet, phosphoELM; PMID 12644574, 16912036, 11847100, 16076903, 16787943]
- SHC1 (SHC-transforming protein 1) activates [this gene product] [Adhesome, CA1, Cui2007; PMID 10194451, 10592173, 19380743, 8112292, 8617726]
- CAV1 (Caveolin-1) activates [this gene product] [Adhesome, DIP, HPRD; PMID 11075810, 12531427, 16151024, 20808760]
- LCK (Tyrosine-protein kinase Lck) activates [this gene product] [NCI-PID, NetworKIN, Wang; PMID 17570479, 11847100, 16076903, 16787943]
- PAK2 (Serine/threonine-protein kinase PAK 2) activates (majority of sources) or inhibits [this gene product] [HPRD, Kinexus, PhosphoPoint, PhosphoSite, SIGNOR, SPIKE, SignaLink3, dbPTM, iPTMnet; PMID 11121037, 18161990, 20841568, 23331499]
- PLCG1 (1-phosphatidylinositol 4,5-bisphosphate phosphodiesterase gamma-1) activates [this gene product] [Adhesome, DOMINO, HINT, HPRD, InnateDB, Li2012, Lit-BM-17, NCI-PID, SPIKE, Wang; PMID 10708759, 1383690, 17474147, 12652307]
- PRKDC (DNA-dependent protein kinase catalytic subunit) activates [this gene product] [HPRD, NetworKIN, PhosphoPoint, SIGNOR, SPIKE; PMID 9312071, 17570479, 9109492, 18157161]
- BCAR1 (Breast cancer anti-estrogen resistance protein 1) activates [this gene product] [Adhesome, BioGRID, HPRD, Li2012, Wang; PMID 17129785, 7780740, 8810278]
- BLK (Tyrosine-protein kinase Blk) activates [this gene product] [NCI-PID, Wang; PMID 11847100, 16076903, 16787943]
- BRCA1 (Breast cancer type 1 susceptibility protein) inhibits [this gene product] [BioGRID, DOMINO, HINT, HPRD, Lit-BM-17, SPIKE; PMID 17352427, 12024016, 12919958]
- ERBB2 (Receptor tyrosine-protein kinase erbB-2) activates [this gene product] [DOMINO, HINT, SIGNOR, SPIKE; PMID 16273093, 19275932, 22973453]
- FGR (Tyrosine-protein kinase Fgr) activates [this gene product] [NCI-PID, Wang; PMID 11847100, 16076903, 16787943]
- GRB10 (Growth factor receptor-bound protein 10) activates [this gene product] [SignaLink3; PMID 23331499, 9006901, 9747873]
- MAP4K1 (Mitogen-activated protein kinase kinase kinase kinase 1) acts on [this gene product] [DOMINO, HINT, HPRD, Lit-BM-17, PhosphoPoint, SPIKE; PMID 17474147, 9346925, 11278340]
- NTRK1 (High affinity nerve growth factor receptor) activates [this gene product] [BioGRID, HPRD, KEGG, Lit-BM-17, SIGNOR, SignaLink3; PMID 10679771, 10708759, 23331499]
- PSTPIP1 (Proline-serine-threonine phosphatase-interacting protein 1) activates or inhibits [this gene product] [HPRD, Lit-BM-17, SIGNOR, SPIKE, SignaLink3; PMID 11163214, 20841568, 23331499]
- PTPN1 (Tyrosine-protein phosphatase non-receptor type 1) inhibits [this gene product] [Adhesome, HINT, SIGNOR, SPIKE; PMID 16537444, 36086954, 9566916]
- TTK (Dual specificity protein kinase TTK) inhibits [this gene product] [HPRD, PhosphoSite, REACH, RLIMS-P, SIGNOR, Sparser, iPTMnet, phosphoELM; PMID 18794806, 28661474, 30746323]
- YES1 (Tyrosine-protein kinase Yes) activates [this gene product] [NCI-PID, Wang; PMID 11847100, 16076903, 16787943]
- BCR/ABL fusion acts on [this gene product] [PhosphoSite; PMID 17164333, 21347248]
- CLK4 (Dual specificity protein kinase CLK4) inhibits [this gene product] [HPRD, PhosphoSite, SIGNOR, iPTMnet, phosphoELM; PMID 15696159, 18794806]
- EPHB2 (Ephrin type-B receptor 2) activates [this gene product] [HPRD, Lit-BM-17, SignaLink3; PMID 11494128, 23331499]
- ERCC6 (Chimeric ERCC6-PGBD3 protein) activates [this gene product] [IntAct, SPIKE; PMID 17626041, 20841568]
- ERCC6 (DNA excision repair protein ERCC-6) activates [this gene product] [IntAct, SPIKE; PMID 17626041, 20841568]
- MUC1 (Mucin-1) acts on [this gene product] [DOMINO, HPRD, IntAct, REACH, SPIKE; PMID 16888623, 19556858]
- NEDD9 (Enhancer of filamentation 1) activates [this gene product] [Adhesome, HPRD; PMID 8668148, 8879209]
- PTPN12 (Tyrosine-protein phosphatase non-receptor type 12) inhibits [this gene product] [Adhesome, DEPOD, HPRD, HPRD-phos, SIGNOR, Wang; PMID 11163214, 15588985]
- PTPN18 (Tyrosine-protein phosphatase non-receptor type 18) acts on [this gene product] [DEPOD, HPRD; PMID 11163214, 15588985]
- PXN (Paxillin) activates [this gene product] [Adhesome, Cui2007, HPRD, SPIKE; PMID 9603926, 16713569]
- RFX1 (MHC class II regulatory factor RFX1) activates [this gene product] [HPRD, SIGNOR, SignaLink3; PMID 9583676, 23331499]
- RYBP (RING1 and YY1-binding protein) activates (majority of sources) or inhibits [this gene product] [Lit-BM-17, SIGNOR, SignaLink3, Wang; PMID 8943360, 23331499]
- ACTB (Actin, cytoplasmic 1) inhibits [this gene product] [Adhesome, Wang; PMID 8294516]
- BRAF (Serine/threonine-protein kinase B-raf) activates [this gene product] [SIGNOR; PMID 28368422]
- CDK5 (Cyclin-dependent kinase 5) acts on [this gene product] [HPRD, PhosphoPoint; PMID 10896159]
- CDON (Cell adhesion molecule-related/down-regulated by oncogenes) activates [this gene product] [Lit-BM-17, SIGNOR; PMID 19470755]
- CLK1 (Dual specificity protein kinase CLK1) inhibits [this gene product] [HPRD, PhosphoSite, SIGNOR, iPTMnet, phosphoELM; PMID 18794806]
- EP300 (Histone acetyltransferase p300) acts on [this gene product] [HPRD, HPRD-phos, SPIKE, dbPTM, iPTMnet; PMID 16648821]
- LASP1 (LIM and SH3 domain protein 1) activates [this gene product] [Adhesome; PMID 15138294]
- LATS2 (Serine/threonine-protein kinase LATS2) inhibits [this gene product] [PhosphoSite, SIGNOR, iPTMnet; PMID 23852372]
- MAP4K5 (Mitogen-activated protein kinase kinase kinase kinase 5) acts on [this gene product] [HPRD, PhosphoPoint; PMID 9949177]
- MST1R (Macrophage-stimulating protein receptor) activates [this gene product] [SIGNOR; PMID 35569509]
- PAK1 (Serine/threonine-protein kinase PAK 1) activates [this gene product] [Adhesome, CA1, Cui2007, Wang; PMID 11121037]
- PDGFRB (Platelet-derived growth factor receptor beta) activates [this gene product] [REACH, SIGNOR; PMID 19275932]
- PRKCA (Protein kinase C alpha type) activates [this gene product] [Adhesome, CA1, Cui2007, Wang; PMID 10713049]
- PRKD1 (Serine/threonine-protein kinase D1) acts on [this gene product] [HPRD, PhosphoPoint, SIGNOR; PMID 12637538]
- PTPN13 (Tyrosine-protein phosphatase non-receptor type 13) inhibits [this gene product] [REACH, SIGNOR; PMID 28924170]
- PTPRG (Receptor-type tyrosine-protein phosphatase gamma) inhibits [this gene product] [SIGNOR; PMID 25624455]
- STK3 (Serine/threonine-protein kinase 3) inhibits [this gene product] [HPRD, PhosphoSite, SIGNOR, iPTMnet, phosphoELM; PMID 18794806]
- STK4 (Serine/threonine-protein kinase 4) inhibits [this gene product] [HPRD, PhosphoSite, SIGNOR, iPTMnet, phosphoELM; PMID 18794806]
- Signalling regulators without a cited paper, each acts on [this gene product]: A0A173G4P4 [iPTMnet]; MAP3K8 [HPRD, PhosphoSite, iPTMnet, phosphoELM]
- Signalling regulators without a cited paper, each activates [this gene product]: ATR, CCNA2, CDK2, IFNA1, LRP8, MAP2K6, RELN, TREX1 [Wang]; ELK3, EPHA2, EPHB1, NCOA1 [KEGG]
- AR (Androgen receptor) regulates transcription of [this gene product] [HTRIdb; PMID 20610535]
- hsa-miR-203a-3p targets the mRNA of [this gene product] [miRTarBase; PMID 18538733, 23462723, 23968727]
- hsa-miR-10a-3p targets the mRNA of [this gene product] [ncRDeathDB; PMID 23046933]
- hsa-miR-10a-5p targets the mRNA of [this gene product] [ncRDeathDB; PMID 23046933]
- hsa-miR-138-1* targets the mRNA of [this gene product] [ncRDeathDB; PMID 23208504]
- hsa-miR-138-2-3p targets the mRNA of [this gene product] [ncRDeathDB; PMID 23208504]
- hsa-miR-138-5p targets the mRNA of [this gene product] [ncRDeathDB; PMID 23208504]
- hsa-miR-29a-3p targets the mRNA of [this gene product] [miRTarBase; PMID 23428668]
- hsa-miR-29b targets the mRNA of [this gene product] [ncRDeathDB; PMID 23428668]
- hsa-miR-29b-1-5p targets the mRNA of [this gene product] [ncRDeathDB; PMID 23428668]
- hsa-miR-29b-2* targets the mRNA of [this gene product] [ncRDeathDB; PMID 23428668]
- hsa-miR-30a-5p targets the mRNA of [this gene product] [miRTarBase; PMID 23287430]
- hsa-miR-30e-3p targets the mRNA of [this gene product] [ncRDeathDB; PMID 25305453]
- hsa-miR-30e-5p;hsa-miR-30e targets the mRNA of [this gene product] [ncRDeathDB; PMID 25305453]
- hsa-miR-424-3p targets the mRNA of [this gene product] [ncRDeathDB; PMID 25697481]
- hsa-miR-424-5p targets the mRNA of [this gene product] [ncRDeathDB; PMID 25697481]
- hsa-miR-4723-5p targets the mRNA of [this gene product] [miRTarBase; PMID 24223753]
- Small molecules without a cited paper, each acts on [this gene product]: 10113978, 11167602, 11626560, 11707110, 176870, 216239, 2478, 24826799, 25102847, 25141092, 285033, 3062316, 3081361, 3657, 460612, 49846579, 5291, 5328940, 5978, 644241, 6450551, 6918992, 72165228, 9444, 9935639 [CancerDrugsDB]
- H19 acts on [this gene product] [ncRDeathDB; PMID 24685695]
- lncRNA-BGL3 acts on [this gene product] [ncRDeathDB; PMID 24837367]
- Phosphorylation at Tyr70 by HCK [PhosphoSite]; FYN [PhosphoSite]; LYN [PhosphoSite]
- Phosphorylation at Tyr89 by HCK [KEA, PhosphoSite; PMID 16912036]; FYN [KEA, PhosphoSite; PMID 16912036]; LYN [PhosphoSite]
- Phosphorylation at Tyr115 by HCK [PhosphoSite]; FYN [PhosphoSite]; LYN [PhosphoSite]
- Phosphorylation at Tyr128 by HCK [PhosphoSite]; FYN [PhosphoSite]; LYN [PhosphoSite]
- Phosphorylation at Tyr134 by HCK [HPRD, KEA, PhosphoSite, phosphoELM; PMID 12522270]; FYN [HPRD, KEA, PhosphoSite, phosphoELM; PMID 12522270]; LYN [HPRD, PhosphoSite, phosphoELM]
- Phosphorylation at Tyr139 by HCK [PhosphoSite]; FYN [PhosphoSite]; LYN [PhosphoSite]
- Phosphorylation at Tyr147 by HCK [KEA, PhosphoSite; PMID 16912036]; FYN [KEA, PhosphoSite; PMID 16912036]; LYN [PhosphoSite]
- Phosphorylation at Tyr158 by HCK [KEA, PhosphoSite; PMID 16912036]; FYN [KEA, PhosphoSite; PMID 16912036]; LYN [PhosphoSite]
- Phosphorylation at Tyr172 by HCK [PhosphoSite]; FYN [PhosphoSite]; LYN [PhosphoSite]
- Phosphorylation at Thr178 by LATS2 [SIGNOR; PMID 23852372]
- Phosphorylation at Tyr185 by HCK [PhosphoSite]; FYN [PhosphoSite]; LYN [PhosphoSite]
- Phosphorylation at Tyr191 by HCK [KEA, PhosphoSite; PMID 16912036]; FYN [KEA, PhosphoSite; PMID 16912036]; LYN [PhosphoSite]
- Phosphorylation at Thr197 by LATS2 [PhosphoSite]
- Phosphorylation at Tyr204 by HCK [HPRD, KEA, PhosphoSite, phosphoELM; PMID 12522270]; FYN [HPRD, KEA, PhosphoSite, phosphoELM; PMID 12522270]; LYN [HPRD, PhosphoSite, phosphoELM]
- Phosphorylation at Tyr215 by HCK [PhosphoSite]; FYN [PhosphoSite]; LYN [PhosphoSite]
- Dephosphorylation at Tyr226 by PTPN13 [SIGNOR; PMID 28924170]
- Phosphorylation at Tyr226 by [this gene product] [HPRD, KEA, RLIMS-P; PMID 12522270, 16497976, 10964922, 11847100, 25988807, 26473951, 26912052]; SRC [HPRD, KEA, NCI-PID, REACH, SIGNOR, Sparser; PMID 10964922, 11847100, 12522270, 12445832, 16076903, 16497976, 16787943]; HCK [NCI-PID, PhosphoSite, Sparser; PMID 11847100, 16076903, 16787943, 18775435]; FYN [NCI-PID, PhosphoSite; PMID 11847100, 16076903, 16787943]; LYN [NCI-PID, PhosphoSite; PMID 11847100, 16076903, 16787943]; PDGFRB [REACH, SIGNOR; PMID 19275932]
- Phosphorylation at Tyr234 by HCK [KEA, PhosphoSite; PMID 16912036]; FYN [KEA, PhosphoSite; PMID 16912036]; LYN [PhosphoSite]
- Phosphorylation at Tyr245 by SRC [HPRD, KEA, PhosphoSite, phosphoELM; PMID 12522270, 16497976, 10964922, 11847100]; [this gene product] [HPRD, KEA, PhosphoSite, phosphoELM; PMID 10964922, 11847100, 12522270]; HCK [HPRD, PhosphoSite, phosphoELM]; FYN [HPRD, PhosphoSite, phosphoELM]; LYN [HPRD, PhosphoSite, phosphoELM]
- Dephosphorylation at Tyr393 by PTPN12 [HPRD, SIGNOR; PMID 11163214]
- Phosphorylation at Tyr393 by SRC [HPRD, KEA, NCI-PID, REACH, SIGNOR, Sparser, dbPTM; PMID 11781820, 16497976, 18691976, 19901323, 10964922, 12522270, 11847100, 12445832, 16076903, 16787943, 19369195]; [this gene product] [BEL-Large-Corpus, KEA, PhosphoSite, RLIMS-P, SIGNOR, phosphoELM; PMID 10964922, 11781820, 12522270, 1956339, 15212693, 22462553, 25973395, 8441409]; FYN [KEA, NCI-PID, PhosphoSite; PMID 17570479, 11847100, 16076903, 16787943]; HCK [NCI-PID, PhosphoSite; PMID 11847100, 16076903, 16787943]; LYN [NCI-PID, PhosphoSite; PMID 11847100, 16076903, 16787943]; PDGFRB [REACH, SIGNOR; PMID 19275932]; PTPN12 [SIGNOR; PMID 11163214]
- Dephosphorylation at Tyr412 by PTPN12 [HPRD; PMID 11163214]
- Phosphorylation at Tyr412 by SRC [HPRD, KEA, PhosphoSite, phosphoELM; PMID 11781820, 16497976, 18691976, 19901323, 10964922, 12522270]; [this gene product] [HPRD, KEA, PhosphoSite, phosphoELM; PMID 10964922, 11781820, 12522270]; HCK [HPRD, PhosphoSite, phosphoELM]; FYN [HPRD, PhosphoSite, phosphoELM]; LYN [HPRD, PhosphoSite, phosphoELM]
- Dephosphorylation at Tyr413 by PTPRG [SIGNOR; PMID 25624455]
- Phosphorylation at Tyr413 by PTPRG [SIGNOR; PMID 25624455]
- Phosphorylation at Ser446 by ATM [BEL-Large-Corpus, HPRD, KEA, PhosphoSite, REACH, SIGNOR, Sparser, phosphoELM; PMID 9168116, 17570479, 22084676, 22334513, 9561848]
- Phosphorylation at Ser465 by ATM [HPRD, KEA, PhosphoSite, phosphoELM; PMID 9168116]
- Phosphorylation at Tyr469 by [this gene product] [HPRD, KEA; PMID 12522270, 16464493]; SRC [HPRD, KEA; PMID 12522270, 16464493]
- Phosphorylation at Tyr488 by [this gene product] [HPRD, KEA, PhosphoSite, phosphoELM; PMID 12522270, 16464493]; SRC [HPRD, KEA, PhosphoSite, phosphoELM; PMID 12522270, 16464493]
- Phosphorylation at Ser569 by CDK1 [HPRD, KEA; PMID 18452278, 18669648, 18691976, 19651622, 2183353, 17081983]
- Phosphorylation at Ser588 by CDK1 [HPRD, KEA, PhosphoSite, phosphoELM; PMID 18452278, 18669648, 18691976, 19651622, 2183353, 17081983]
- Phosphorylation at Ser618 by PAK2 [PhosphoSite, SIGNOR, dbPTM; PMID 18161990]
- Phosphorylation at Ser619 by PAK2 [PhosphoSite, SIGNOR, dbPTM; PMID 18161990]
- Phosphorylation at Ser637 by PAK2 [HPRD, KEA, PhosphoSite; PMID 18161990]
- Phosphorylation at Ser638 by PAK2 [KEA, PhosphoSite; PMID 18161990]
- Acetylation at Lys711 by EP300 [dbPTM; PMID 16648821]
- Acetylation at Lys730 by EP300 [HPRD; PMID 16648821]
- Phosphorylation at Thr735 by TTK [PhosphoSite, REACH, RLIMS-P, SIGNOR, Sparser, phosphoELM; PMID 18794806, 28661474, 30746323]; STK4 [PhosphoSite, SIGNOR; PMID 18794806]; CLK4 [PhosphoSite, SIGNOR; PMID 18794806]; STK3 [PhosphoSite, SIGNOR; PMID 18794806]; CLK1 [PhosphoSite, SIGNOR; PMID 18794806]; MAP3K8 [PhosphoSite]
- Phosphorylation at Thr754 by TTK [HPRD, PhosphoSite, phosphoELM]; STK4 [HPRD, PhosphoSite, phosphoELM]; CLK4 [HPRD, PhosphoSite, phosphoELM]; STK3 [HPRD, PhosphoSite, phosphoELM]; CLK1 [HPRD, PhosphoSite, phosphoELM]; MAP3K8 [HPRD, PhosphoSite, phosphoELM]
- Phosphorylation at Ser919 by [this gene product] [HPRD, KEA; PMID 17192257, 18691976]
- Phosphorylation at Ser938 by [this gene product] [HPRD, KEA, PhosphoSite; PMID 17192257, 18691976]
- Binding partners, no direction known: ABR [DOMINO, SPIKE; PMID 17474147]; ACAP1 [DOMINO, SPIKE; PMID 17474147]; AHSG [DOMINO, SPIKE; PMID 17474147]; AIRE [DOMINO, SPIKE; PMID 17474147]; AKAP6 [DOMINO, SPIKE; PMID 17474147]; APOL5 [DOMINO, SPIKE; PMID 17474147]; ARHGEF11 [DOMINO, SPIKE; PMID 17474147]; ASAP1 [DOMINO, SPIKE; PMID 17474147]; ASB16 [DOMINO, SPIKE; PMID 17474147]; BAZ2A [DOMINO, SPIKE; PMID 17474147]; BMP8B [DOMINO, SPIKE; PMID 17474147]; BRCA2 [DOMINO, SPIKE; PMID 17474147]; BRPF3 [DOMINO, SPIKE; PMID 17474147]; C6 [DOMINO, SPIKE; PMID 17474147]; CAST [DOMINO, SPIKE; PMID 17474147]; CCKBR [DOMINO, SPIKE; PMID 17474147]; CD2AP [DOMINO, SPIKE; PMID 17474147]; CDC27 [DOMINO, SPIKE; PMID 17474147]; CDKL5 [DOMINO, SPIKE; PMID 17474147]; CELSR3 [DOMINO, SPIKE; PMID 17474147]; CENPA [DOMINO, SPIKE; PMID 17474147]; CHRD [DOMINO, SPIKE; PMID 17474147]; CKAP5 [DOMINO, SPIKE; PMID 17474147]; CNTFR [DOMINO, SPIKE; PMID 17474147]; CNTNAP1 [DOMINO, SPIKE; PMID 17474147]; CUL7 [DOMINO, SPIKE; PMID 17474147]; CYP4F2 [DOMINO, SPIKE; PMID 17474147]; DDX41 [DOMINO, SPIKE; PMID 17474147]; DKKL1 [DOMINO, SPIKE; PMID 17474147]; DLGAP1 [DOMINO, SPIKE; PMID 17474147]
- Binding partners, no direction known: DLGAP2 [DOMINO, SPIKE; PMID 17474147]; DLGAP3 [DOMINO, SPIKE; PMID 17474147]; DLGAP4 [DOMINO, SPIKE; PMID 17474147]; DLX4 [DOMINO, SPIKE; PMID 17474147]; DNASE1L2 [DOMINO, SPIKE; PMID 17474147]; DNM1 [DOMINO, SPIKE; PMID 17474147]; DNM3 [DOMINO, SPIKE; PMID 17474147]; DOCK3 [DOMINO, SPIKE; PMID 17474147]; DUSP15 [DOMINO, SPIKE; PMID 17474147]; EFNA5 [DOMINO, SPIKE; PMID 17474147]; EFS [DOMINO, SPIKE; PMID 17474147]; EPB41L3 [DOMINO, SPIKE; PMID 17474147]; EPS15 [DOMINO, Lit-BM-17, SPIKE; PMID 17474147, 19380743]; F2RL2 [DOMINO, SPIKE; PMID 17474147]; FAM110A [DOMINO, SPIKE; PMID 17474147]; FLNA [Adhesome, DOMINO, SPIKE; PMID 17474147]; FLNC [DOMINO, SPIKE; PMID 17474147]; FOXF2 [DOMINO, SPIKE; PMID 17474147]; FYB1 [DOMINO, SPIKE; PMID 17474147]; G3BP2 [DOMINO, SPIKE; PMID 17474147]; GABBR1 [DOMINO, SPIKE; PMID 17474147]; GAD1 [DOMINO, SPIKE; PMID 17474147]; GNS [DOMINO, SPIKE; PMID 17474147]; GPR45 [DOMINO, SPIKE; PMID 17474147]; GRIP2 [DOMINO, SPIKE; PMID 17474147]; GSTZ1 [DOMINO, SPIKE; PMID 17474147]; GSX2 [DOMINO, SPIKE; PMID 17474147]; GTF2IRD1 [DOMINO, SPIKE; PMID 17474147]; GTF3A [DOMINO, SPIKE; PMID 17474147]; HCN2 [DOMINO, SPIKE; PMID 17474147]
- Binding partners, no direction known: HCN4 [DOMINO, SPIKE; PMID 17474147]; HEXA [DOMINO, SPIKE; PMID 17474147]; HNRNPR [DOMINO, SPIKE; PMID 17474147]; HOXC8 [DOMINO, SPIKE; PMID 17474147]; KIFC2 [DOMINO, SPIKE; PMID 17474147]; KMT2B [DOMINO, SPIKE; PMID 17474147]; LIG3 [DOMINO, SPIKE; PMID 17474147]; LRBA [DOMINO, SPIKE; PMID 17474147]; LRP2 [DOMINO, SPIKE; PMID 17474147]; LRRK1 [HINT, Lit-BM-17; PMID 20697350, 29513927, 24947832]; LTBP2 [DOMINO, SPIKE; PMID 17474147]; MED14 [DOMINO, SPIKE; PMID 17474147]; MED25 [DOMINO, SPIKE; PMID 19290556]; MEPE [DOMINO, SPIKE; PMID 17474147]; MIA2 [DOMINO, SPIKE; PMID 17474147]; MKI67 [DOMINO, SPIKE; PMID 17474147]; NBEA [DOMINO, SPIKE; PMID 17474147]; NCKAP5 [DOMINO, SPIKE; PMID 17474147]; NCKIPSD [DOMINO, SPIKE; PMID 17474147]; NEK8 [DOMINO, SPIKE; PMID 17474147]; NELFB [DOMINO, SPIKE; PMID 17474147]; NFASC [DOMINO, SPIKE; PMID 17474147]; NFS1 [DOMINO, SPIKE; PMID 17474147]; NKX2-1 [DOMINO, SPIKE; PMID 17474147]; NOTCH3 [DOMINO, SPIKE; PMID 17474147]; NPVF [DOMINO, SPIKE; PMID 17474147]; NXPH3 [DOMINO, SPIKE; PMID 17474147]; OGN [DOMINO, SPIKE; PMID 17474147]; ORC1 [DOMINO, SPIKE; PMID 17474147]; OSBPL5 [DOMINO, SPIKE; PMID 17474147]
- Binding partners, no direction known: P2RX7 [DOMINO, SPIKE; PMID 17474147]; PAX3 [DOMINO, SPIKE; PMID 17474147]; PCDHA7 [DOMINO, SPIKE; PMID 17474147]; PDIA2 [DOMINO, SPIKE; PMID 17474147]; POLD1 [DOMINO, SPIKE; PMID 17474147]; PPP3CA [DOMINO, SPIKE; PMID 17474147]; PRICKLE3 [DOMINO, SPIKE; PMID 17474147]; PRX [DOMINO, SPIKE; PMID 17474147]; PTK2B [Adhesome, Wang; PMID 14654952]; PTPN4 [DOMINO, SPIKE; PMID 17474147]; RGS20 [DOMINO, SPIKE; PMID 17474147]; RIMS1 [DOMINO, SPIKE; PMID 17474147]; RIN3 [DOMINO, SPIKE; PMID 17474147]; RPP38 [DOMINO, SPIKE; PMID 17474147]; RTL8C [DOMINO, SPIKE; PMID 17474147]; RTL8C [DOMINO, SPIKE; PMID 17474147]; RTN4 [DOMINO, SPIKE; PMID 17474147]; SCARF2 [DOMINO, SPIKE; PMID 17474147]; SELENON [DOMINO, SPIKE; PMID 17474147]; SEMA7A [DOMINO, SPIKE; PMID 17474147]; SF3B4 [DOMINO, SPIKE; PMID 17474147]; SHANK3 [DOMINO, SPIKE; PMID 17474147]; SLC22A3 [DOMINO, SPIKE; PMID 17474147]; SLC24A1 [DOMINO, SPIKE; PMID 17474147]; SNX12 [DOMINO, SPIKE; PMID 17474147]; SNX17 [DOMINO, SPIKE; PMID 17474147]; SNX3 [DOMINO, SPIKE; PMID 17474147]; SNX8 [DOMINO, SPIKE; PMID 17474147]; SP1 [DOMINO, SPIKE; PMID 17474147]; SPRR2A [Lit-BM-17, SPIKE; PMID 18155796]
- Binding partners, no direction known: SUV39H2 [DOMINO, SPIKE; PMID 17474147]; TGOLN2 [DOMINO, SPIKE; PMID 17474147]; TMPO [DOMINO, HINT, SPIKE; PMID 17474147, 19789182]; TMPO [DOMINO, HINT, SPIKE; PMID 17474147, 19789182]; TRIM39 [DOMINO, SPIKE; PMID 17474147]; TSKS [DOMINO, SPIKE; PMID 17474147]; TULP4 [DOMINO, SPIKE; PMID 17474147]; UHMK1 [DOMINO, SPIKE; PMID 17474147]; VPREB1 [DOMINO, SPIKE; PMID 17474147]; VPS13A [DOMINO, SPIKE; PMID 17474147]; WNK2 [DOMINO, SPIKE; PMID 17474147]; YWHAB [HINT, HPRD, SPIKE; PMID 15696159, 25852190, 33961781, 35271311, 17145710]; YWHAE [HINT, HPRD, IntAct, SPIKE; PMID 15696159, 25852190, 35271311, 36931259, 17145710]; YWHAG [HINT, HPRD, IntAct, SPIKE; PMID 15696159, 25852190, 33961781, 35271311, 30021884, 17145710]

Intercellular roles and location: intracellular, receptor
SIGNOR pathways: Cell cycle: G2/M phase transition; YAP/TAZ regulation
NetPath pathways: Alpha6 Beta4 Integrin; Epidermal growth factor receptor (EGFR); Follicle-stimulating hormone (FSH); Kit Receptor; Receptor activator of nuclear factor kappa-B ligand (RANKL); T Cell Receptor (TCR); Transforming growth factor beta (TGF-beta) receptor
SignaLink pathways: Receptor tyrosine kinase

Target: ABL1
Identifier: P00519
Protein name: Tyrosine-protein kinase ABL1